Review: the effect of light on the key pigment compounds of photosensitive etiolated tea plant
Review: the effect of light on the key pigment compounds of photosensitive etiolated tea plant. Cuinan Yue, et al. Bot Stud. 2021 Dec;62:21. PMC8665957, F1

Synthesis pathway of chlorophyll (“**”: key enzymes or genes regulating chlorophyll synthesis; the red line frame is the blocking point of chlorophyll synthesis in etiolated tea that is exposed strong light. The related enzymes and related genes are shown in Table )

Text mining of the figure suggests these Homo sapiens genes: CPOX, PPOX, POR, UROD, UROS, ALAD
